CAMKK1 (calcium/calmodulin-dependent protein kinase kinase 1, alpha)
Signalling relations curated in SPIKE. Organism: Homo sapiens.

Upstream: Ca/CaM activates (+) CAMKK1 [Han 2008, PMID 18695047]
Downstream: CAMKK1 activates (+) CRMP1 by phosphorylation [Han 2008, PMID 18695047]
Interacts with: YWHAH (IP) [PMID 18242179]